# (S)-3-hydroxyacid-ester dehydrogenase
EC 1.1.1.280
Class: Oxidoreductases > Acting on the CH-OH group of donors > With NAD+ or NADP+ as acceptor
Systematic name: ethyl-(S)-3-hydroxyhexanoate:NADP+ 3-oxidoreductase
Also called: 3-oxo ester (S)-reductase

Reaction:
  ethyl (S)-3-hydroxyhexanoate + NADP+ = ethyl 3-oxohexanoate + NADPH + H+

Reactions in KEGG:
  Ethyl (S)-3-hydroxyhexanoate + NADP+ <=> Ethyl 3-oxohexanoate + NADPH + H+ (R04106)

Substrates:
  ethyl (S)-3-hydroxyhexanoate; NADP+

Products:
  ethyl 3-oxohexanoate; NADPH; H+

Comment:
  Also acts on 4-oxo- and 5-oxo-fatty acids and their esters. cf. EC 1.1.1.279 (R)-3-hydroxyacid-ester dehydrogenase.

History:
  EC 1.1.1.280 created 1990 as EC 1.2.1.56, transferred 2003 to EC 1.1.1.280

References:
  Heidlas J et al. Purification and characterization of two oxidoreductases involved in the enantioselective reduction of 3-oxo, 4-oxo and 5-oxo esters in baker's yeast. Eur J Biochem 172:633-9 (1988) PMID:3280313
